Pathway figure: Actions of eicosanoids: from the enzymes to the main effects through the superfamily of metabolic products (simplified pathway) Copyright © 2002
Paper: Activity and potential role of licofelone in the management of osteoarthritis. Arrigo FG Cicero, et al. Clin Interv Aging. 2007 Mar;2(1):73-79. PMC2684079, F1
Candidate Homo sapiens genes, from OCR of the figure and alias matching: ALOX12, ALOX15, ALOX5, PTGS1, PTGS2

Caption: Actions of eicosanoids: from the enzymes to the main effects through the superfamily of metabolic products (simplified pathway) Copyright © 2002. Modified with permission from . Selective COX-2 inhibitors and dual acting anti-inflammatory drugs: critical remarks. Curr Med Chem, 9:1033–43.Abbreviations: COX, cyclooxygenase; LOX, lipoxygenase.
